Complex: CRL4-ERCC8 E3 ubiquitin ligase complex, CUL4A variant
Organism: Homo sapiens
Complex Portal accession: CPX-2757
Also called: CSA complex; DCX(ERCC8) complex; Cockayne syndrome A protein complex
Assembly: Heterotetramer

E3 ubiquitin ligase which catalyzes the transfer of ubiquitin from an E2 enzyme to a substrate bound to a substrate receptor ERCC8. The complex is active in the transcription coupled branch of nucleotide excision repair through the ubiquitination and subsequent proteasomal degradation of ERCC6 (Q03468) in a UV-dependent manner. This enables the recovery of RNA synthesis after transcription-coupled repair. ERRC6 is a component of the B-WICH chromatin remodelling complex (CPX-1099).

Properties: The cullin protein (CUL4A/B) acts as an assembly factor that provides a scaffold for assembly of a RING box-domain protein (RBX1), the adaptor protein (DDB1) and a substrate receptor known as a DCAFs (DDB1 and Cullin4-Associated Factor) recruited by DDB1 which in turn recognize specific substrate proteins for ubiquitination. DDB1 uses one of its three beta-propeller domains to anchor to the N-terminal region of CUL4 whilst the other two form an interwoven double-propeller U-shaped fold which provide a binding surface for DCAF proteins.

Gene Ontology: Cul4A-RING E3 ubiquitin ligase complex (GO:0031464); ubiquitin protein ligase activity (GO:0061630); ubiquitin binding (GO:0043130); nucleotide-excision repair complex (GO:0000109); nucleotide-excision repair (GO:0006289)

Components:
RBX1 (E3 ubiquitin-protein ligase RBX1, UniProt P62877), 1 copy
ERCC8 (DNA excision repair protein ERCC-8, UniProt Q13216), 1 copy
CUL4A (Cullin-4A, UniProt Q13619), 1 copy
DDB1 (DNA damage-binding protein 1, UniProt Q16531), 1 copy

EC: 2.3.2.27
Reactome: R-HSA-6781841
PDB structures: 4A11
Evidence: biological system reconstruction evidence based on inference from background scientific knowledge used in manual assertion (ECO:0005547)
References: PMID 22118460, PMID 12732143